costunolide
Mus musculus, Comparative Toxicogenomics Database, MeSH C002602

Interactions in context:
- costunolide inhibits the reaction [Ethanol results in decreased expression of IL10 protein] (PMID 26970604)
- costunolide inhibits the reaction [Ethanol results in increased expression of NOS2 protein] (PMID 26970604)
- costunolide inhibits the reaction [Ethanol results in decreased expression of PCNA protein] (PMID 26970604)
- costunolide inhibits the reaction [Ethanol results in increased expression of PTGS2 protein] (PMID 26970604)
- costunolide inhibits the reaction [Ethanol results in increased expression of TNF protein] (PMID 26970604)

Effects on cell and tissue processes:
- costunolide inhibits the reaction [Ethanol results in increased cell death], in Stomach, Epithelial Cells (PMID 26970604)
- costunolide inhibits the reaction [Ethanol results in increased leukocyte migration involved in inflammatory response], in Stomach (PMID 26970604)
- costunolide inhibits the reaction [Ethanol results in increased lipid catabolic process], in Plasma (PMID 26970604)
- costunolide inhibits the reaction [Ethanol results in increased nitric oxide biosynthetic process], in Stomach (PMID 26970604)
- costunolide inhibits the reaction [Ethanol results in decreased superoxide dismutase activity], in Plasma (PMID 26970604)
